Reaction catalysed:
- an N-acyl-L-aspartate + H2O = a carboxylate + L-aspartate
Rhea reactions: an N-acyl-L-aspartate + H2O = a carboxylate + L-aspartate (RHEA:10872)
Cofactors recorded on its proteins: Zn(2+) (27)

Swiss-Prot proteins (27 in 27 organisms):
- Acaryochloris marina (strain MBIC 11017): AM1_5959 (B0C2K7)
- Bos taurus (Bovine): ASPA (P46446)
- Danio rerio (Zebrafish) (Brachydanio rerio): aspa (A8KB34)
- Homo sapiens (Human): ASPA (P45381)
- Macaca fascicularis (Crab-eating macaque) (Cynomolgus monkey): ASPA (Q60HH2)
- Mus musculus (Mouse): Aspa (Q8R3P0)
- Nostoc sp. (strain PCC 7120 / SAG 25.82 / UTEX 2576): alr3912 (Q8YQC1)
- Parasynechococcus marenigrum (strain WH8102): SYNW1922 (P59829)
- Pongo abelii (Sumatran orangutan) (Pongo pygmaeus abelii): ASPA (Q5R9E0)
- Prochlorococcus marinus (strain AS9601): A9601_02421 (A2BP19)
- Prochlorococcus marinus (strain MIT 9215): P9215_02421 (A8G2N0)
- Prochlorococcus marinus (strain MIT 9301): P9301_02431 (A3PAU1)
- Prochlorococcus marinus (strain MIT 9312): PMT9312_0224 (Q31CV9)
- Prochlorococcus marinus (strain MIT 9313): PMT_1537 (Q7V5L6)
- Prochlorococcus marinus (strain MIT 9515): P9515_02521 (A2BUK0)
- Prochlorococcus marinus (strain NATL1A): NATL1_03011 (A2C055)
- Prochlorococcus marinus (strain NATL2A): PMN2A_1591 (Q46HE9)
- Prochlorococcus marinus (strain SARG / CCMP1375 / SS120): Pro_0251 (P72208)
- Prochlorococcus marinus subsp. pastoris (strain CCMP1986 / NIES-2087 / MED4): PMM0222 (P59830)
- Rattus norvegicus (Rat): Aspa (Q9R1T5)
- Sus scrofa (Pig): ASPA (B1PK17)
- Synechococcus sp. (strain CC9605): Syncc9605_0517 (Q3AM91)
- Synechococcus sp. (strain CC9902): Syncc9902_1819 (Q3AV13)
- Synechocystis sp. (strain ATCC 27184 / PCC 6803 / Kazusa): slr1705 (P73211)
- Trichodesmium erythraeum (strain IMS101): Tery_4698 (Q10VR3)
- Trichormus variabilis (strain ATCC 29413 / PCC 7937) (Anabaena variabilis): Ava_1785 (Q3MC79)
- Xenopus tropicalis (Western clawed frog) (Silurana tropicalis): aspa (Q28C61)

This is EC 3.5.1.15, aspartoacylase.
Other names: aminoacylase II
Class: Hydrolases (EC 3.-.-.-) > Acting on carbon-nitrogen bonds, other than peptide bonds (EC 3.5.-.-) > In linear amides (EC 3.5.1.-)
